Organism: Pseudomonas aeruginosa PAO1
Source: PAMDB

Proteins:
Ornithine decarboxylase, constitutive (speC, PA4519); Spermidine synthase (speE, PA1687)

Metabolites:
Hydrogen ion; Carbon dioxide; putrescine; spermidine; spermine; L-ornithine; 5'-Methylthioadenosine; Decarboxy-SAM

Pathway: ornithine spermine biosynthesis (ORNSPNANA-PWY)